Data on one enzyme class from the literature (BRENDA) (part 10 of 13)

Molecular weight:
- 110000-130000 Da (sucrose density gradient sedimentation); Starkeya novella [Smith 1975]
- 1100000 Da (gel filtration); Streptomyces clavuligerus [Minambres 2000]
- 116000 Da (4 * 116000, SDS-PAGE); Cyberlindnera jadinii, Agaricus bisporus, Laccaria bicolor [Hemmings 1980, Kersten 1999, Garnier 1997]
- 116000 Da (4 * 116000, sedimentation equilibrium analysis after treatment with 6 M guanidine HCl and 0.5% mercaptoethanol); Neurospora crassa [Veronese 1974]
- 150000 Da (PAGE); Clostridioides difficile [Girinathan 2014]
- 160000 Da (2 * 160000, SDS-PAGE); Psychrobacter sp. [Camardella 2002b]
- 160000 Da (NAD+-dependent enzyme, 2 * 160000, SDS-PAGE); Psychrobacter sp. [Camardella 2002a]
- 165000-175000 Da (GDHA, gel filtration); Bacillus cereus [Verma 1976]
- 169360 Da (6 * 169360, deduced from amino acid sequence); Janthinobacterium lividum [Kawakami 2007]
- 170000 Da (6 * 170000, SDS-PAGE); Janthinobacterium lividum [Kawakami 2007]
- 180000 Da (gel filtration); Chlorella sorokiniana [Meredith 1978]
- 183000 Da (6 * 183000, SDS-PAGE); Streptomyces clavuligerus [Minambres 2000]
- 200000 Da (or above, PAGE); Clostridioides difficile [Lyerly 1991]
- 210000 Da (gel filtration); Pisum sativum [Smith 1975]
- 210000-250000 Da (sucrose density gradient sedimentation); Blastocladiella emersonii [Smith 1975]
- 220000 Da (gel filtration); Pyrobaculum islandicum [Kujo 1998]
- 225000 Da (sucrose density gradient sedimentation); Globisporangium debaryanum, Achlya sp. (in: Oomycetes) [Smith 1975]
- 226000 Da (gel filtration); Salinibacter ruber [Bonete 2003]
- 230000 Da (gel filtration); Lemna minor [Scheid 1980]
- 230000 Da (sedimentation equilibrium analysis); Pisum sativum [Scheid 1980]
- 240000-250000 Da (GDH B, gel filtration); Bacillus cereus [Verma 1976]
- 250000 Da (gel filtration); Sporosarcina ureae [Jahns 1994]
- 250800 Da (gel filtration); Clostridium botulinum [Hammer 1988]
- 252000 Da (gel filtration); Vitis vinifera [Loulakakis 1990]
- 260000 Da (gel filtration); Amphibacillus xylanus [Jahns 1996]
- 266000 Da (gel filtration); Peptoniphilus asaccharolyticus [Johnson 1972, Hornby 1984]
- 268000-282000 Da (sedimentation equilibrium); Clostridium sp. [Smith 1975]
- 270000 Da (gel filtration); Peptoniphilus asaccharolyticus, Lupinus luteus, Bacillus cereus, Bacillus subtilis [Smith 1975, Stone 1979, Jahns 1993, Khan 2005b]
- 280000 Da; Pyrobaculum islandicum [Ohshima 2012]
- 280000 Da (recombinant enzyme, gel filtration); Pyrobaculum islandicum [Goda 2005]
- 284000 Da (gel filtration); Pyrococcus sp. [Jongsareejit 1998]
- 286000 Da (gel filtration); Pyrobaculum calidifontis [Wakamatsu 2013b]
- 286000 Da (gel filtration, tagged recombinant enzyme); Pyrobaculum calidifontis [Wakamatsu 2013a]
- 289000 Da (gel filtration); Thermus thermophilus [Ruiz 1998]
- 290000 Da (gel filtration); Alicyclobacillus acidocaldarius [Consalvi 1994]
- 290000 Da (recombinant NAD-GDH); Haloferax mediterranei [Diaz 2006]
- 295000 Da (gel filtration); Synechocystis sp. [Chavez 1991]
- 299000 Da (recombinant, heat-activated enzyme, gel filtration); Pyrobaculum islandicum [Goda 2005]
- 300000 Da (NAD+-dependent enzyme, gel filtration); Psychrobacter sp. [Camardella 2002a]
- 300000 Da (gel filtration); Clostridioides difficile, Psychrobacter sp. [Anderson 1993, Camardella 2002b]
- 310000 Da (gel filtration); Neurospora crassa [Grover 1973]
- 310000 Da (wild-type NAD-GDH); Haloferax mediterranei [Diaz 2006]
- 330000 Da (amino acid data); Neurospora crassa [Strickland 1991]
- 330000 Da (non-denaturing PAGE); Bos taurus [Cho 1995]
- 337000 Da (recombinant, urea-activated enzyme, gel filtration); Pyrobaculum islandicum [Goda 2005]
- 350000-390000 Da (gel filtration); Clostridium sp. [Smith 1975]
- 356000 Da (gel filtration); Dictyostelium discoideum [Pamula 1991]
- 36000 Da (6 * 36000, SDS-PAGE); Pyrobaculum islandicum [Kujo 1998]
- 371000 Da (gel filtration); Benjaminiella poitrasii [Joshi 2013]
- 380000 Da (gel filtration); Crithidia fasciculata [Higa 1979]
- 40000 Da (6 * 40000, SDS-PAGE); Salinibacter ruber [Bonete 2003]
- 42000 Da (6 * 42000, SDS-PAGE); Sporosarcina ureae [Jahns 1994]
- 42500 Da (6 * 42500, SDS-PAGE); Vitis vinifera, Clostridium botulinum [Loulakakis 1990, Hammer 1988]
- 43000 Da (6 * 43000, SDS-PAGE); Pyrococcus sp. [Jongsareejit 1998]
- 43000 Da (x * 46015, calculated, x * 43000, SDS-PAGE); Clostridioides difficile [Lyerly 1991]
- 45000 Da (4 * 45000, SDS-PAGE); Chlorella sorokiniana [Meredith 1978]
- 45000 Da (6 * 45000, SDS-PAGE); Lupinus luteus, Clostridioides difficile, Amphibacillus xylanus [Stone 1979, Anderson 1993, Jahns 1996]
- 45000 Da (SDS-PAGE); Bacillus subtilis [Commichau 2007]
- 46000 Da (6 * 46000, SDS-PAGE, 6 * 46587, MALDI-MS, 6 * 46553, sequence analysis); Bacillus subtilis [Khan 2005b]
- 46000 Da (SDS-PAGE); Bacillus subtilis [Khan 2005a]
- 460000 Da (sedimentation equilibrium); Cyberlindnera jadinii [Hemmings 1980]
- 46015 Da (x * 46015, calculated, x * 43000, SDS-PAGE); Clostridioides difficile [Lyerly 1991]
- 46553 Da (6 * 46000, SDS-PAGE, 6 * 46587, MALDI-MS, 6 * 46553, sequence analysis); Bacillus subtilis [Khan 2005b]
- 46587 Da (6 * 46000, SDS-PAGE, 6 * 46587, MALDI-MS, 6 * 46553, sequence analysis); Bacillus subtilis [Khan 2005b]
- 46905 Da (x * 46905, calculated from sequence); Pyrobaculum islandicum [Kujo 1999]
- 47000 Da (6 * 47000, SDS-PAGE); Pyrobaculum islandicum [Goda 2005, Ohshima 2012]
- 47000 Da (F187D mutant, 2 * 47000); [Clostridium] symbiosum [Pasquo 1996]
- 470000 Da (gel filtration); Laccaria bicolor [Garnier 1997]
- 474000 Da (gel filtration); Agaricus bisporus [Kersten 1999]
- 47950 Da (x * 54000, SDS-PAGE, x * 47950, sequence analysis); Haloferax mediterranei [Diaz 2006]
- 48000 Da (3 * 48000, SDS-PAGE); Clostridioides difficile [Girinathan 2014]
- 48000 Da (4 * 48000, about, SDS-PAGE); Peptoniphilus asaccharolyticus, [Clostridium] symbiosum [BRENDA reference 726044]
- 48000 Da (6 * 48000, SDS-PAGE); Alicyclobacillus acidocaldarius, Thermus thermophilus [Consalvi 1994, Ruiz 1998]
- 48000 Da (sequence analysis); Entodinium caudatum [Newbold 2005]
- 480000 Da (sedimentation equilibrium analysis); Neurospora crassa [Veronese 1974]
- 48200 Da (6 * 48200, tagged recombinant enzyme, SDS-PAGE); Pyrobaculum calidifontis [Wakamatsu 2013a]
- 48500 Da (6 * 48500, SDS-PAGE); Synechocystis sp. [Chavez 1991]
- 49000 Da (5 * or 6 * 49000, SDS-PAGE); Peptoniphilus asaccharolyticus [Hornby 1984]
- 51500 Da (6 * 51500, SDS-PAGE); Neurospora crassa [Strickland 1991]
- 54000 Da (2 * 54000, SDS-PAGE); Phycomyces blakesleeanus [Van Laere 1988]
- 54000 Da (6 * 54000, SDS-PAGE); Dictyostelium discoideum [Pamula 1991]
- 54000 Da (x * 54000, SDS-PAGE, x * 47950, sequence analysis); Haloferax mediterranei [Diaz 2006]
- 57500 Da (6 * 57500, SDS-PAGE); Bos taurus [Cho 1995]
- 58500 Da (4 * 58500, SDS-PAGE); Pisum sativum, Lemna minor [Scheid 1980]
- 670000 Da (gel filtration); Aspergillus nidulans [Stevens 1989]
- 87000 Da (F187D mutant, gel filtration); [Clostridium] symbiosum [Pasquo 1996]
- 98000 Da (gel filtration); Phycomyces blakesleeanus [Van Laere 1988]

pH optimum:
- 10.5 (oxidative deamination); Pyrobaculum calidifontis [Wakamatsu 2013a]
- 4 (lowly activated anionic exchangers-epoxy-GDH is stable at pH 4 and 25°C); Thermus thermophilus [Bolivar 2009]
- 7; Streptomyces clavuligerus, Entodinium caudatum [Minambres 2000, Newbold 2005]
- 7 (assay at); [Clostridium] symbiosum [Griffin 2010, Sharkey 2012]
- 7 (assay at, the wild-type enzyme displays negative NAD+ cooperativity at pH 7 and pH 9 values); [Clostridium] symbiosum [Hamza 2008]
- 7.2; Cucurbita pepo [El-Shora 2001]
- 7.3 (optimal for 2-oxoglutarate amination); Bacillus subtilis [Khan 2005b]
- 7.3-7.5 (reductive amination); Dictyostelium discoideum [Pamula 1991]
- 7.4 (amination); Laccaria bicolor [Garnier 1997]
- 7.4-7.5 (reductive amination); Symbiodinium microadriaticum [Dudler 1988]
- 7.4-8.2 (reductive amination); Mytilus edulis [Ruano 1985]
- 7.5; Dictyostelium discoideum [Pamula 1996]
- 7.5 (assay at); Escherichia coli, Bos taurus, Tetrahymena [Li 2009]
- 7.7 (optimal for L-glutamate deamination); Bacillus subtilis [Khan 2005b]
- 7.7 (reductive amination of 2-oxoglutarate); Bacillus cereus [Jahns 1993]
- 7.8 (assay at); Saccharomyces cerevisiae [Tang 2011]
- 7.8 (reductive amination); Clostridium sp. [Smith 1975]
- 7.9 (reductive amination); Blastocladiella emersonii [Smith 1975]
- 8; Bacteroides fragilis, Salinibacter ruber [Abrahams 2001, Bonete 2003]
- 8 (assay at); Benjaminiella poitrasii, Aspergillus niger, Thermus thermophilus, [Clostridium] symbiosum, Halobacterium salinarum [Joshi 2009, Choudhury 2008, Bolivar 2009, Sharkey 2009, Bonete 1996]
- 8 (reductive amination); Chlorella sorokiniana, Pisum sativum, Vitis vinifera, Thermus thermophilus [Meredith 1978, Garland 1977, Loulakakis 1990, Ruiz 1998]
- 8 (reductive amination of 2-oxoglutarate); Benjaminiella poitrasii [Joshi 2013]
- 8-8.3 (reductive amination); Medicago sativa [Nagel 1980]
- 8-8.5; Haloferax mediterranei [Diaz 2006]
- 8-8.5 (reductive amination); Phycomyces blakesleeanus [Van Laere 1988]
- 8.2 (glutamate oxidation); Pisum sativum [Smith 1975]
- 8.2 (reductive amination); Apodachlya sp., Lupinus luteus [Smith 1975, Stone 1979]
- 8.2 (reductive amination reaction, assay at); Myriophyllum spicatum, Potamogeton lucens [Xian 2020]
- 8.4 (forward reaction); Alicyclobacillus acidocaldarius [Consalvi 1994]
- 8.4 (reductive amination); Agave americana [Ramirez 1977]
- 8.5; Pinus sylvestris, Clostridioides difficile [Schlee 1994, Anderson 1993]
- 8.5 (amination); Pyrobaculum islandicum, Halobacterium salinarum [Ohshima 2012, Munawar 2012]
- 8.5 (oxidative deamination); Benjaminiella poitrasii [Joshi 2013]
- 8.5-9 (reductive amination); Synechocystis sp. [Chavez 1991]
- 8.8 (deamination); Laccaria bicolor [Garnier 1997]
- 8.8 (glutamate oxidation); Blastocladiella emersonii [Smith 1975]
- 8.8 (oxidative deamination); Lupinus luteus [Stone 1979]
- 8.8 (reductive amination); Streptomyces fradiae [Nguyen 1997]
- 9 (assay at, the wild-type enzyme displays negative NAD+ cooperativity at pH 7 and pH 9 values); [Clostridium] symbiosum [Hamza 2008]
- 9 (deamination); Halobacterium salinarum [Munawar 2012]
- 9 (glutamate oxidation); Apodachlya sp. [Smith 1975]
- 9 (in glycine-NaOH buffer at 40°C); Janthinobacterium lividum [Kawakami 2007]
- 9 (oxidative deamination); Chlorella sorokiniana, Symbiodinium microadriaticum, Phycomyces blakesleeanus [Meredith 1978, Dudler 1988, Van Laere 1988]
- 9 (reverse reaction); Alicyclobacillus acidocaldarius [Consalvi 1994]
- 9.2 (oxidative deamination); Pisum sativum, Medicago sativa, Streptomyces fradiae [Garland 1977, Nagel 1980, Nguyen 1997]
- 9.3 (oxidative deamination); Vitis vinifera [Loulakakis 1990]
- 9.4 (glutamate oxidation); Clostridium sp. [Smith 1975]
- 9.4 (oxidative deamination of glutamate); Bacillus cereus [Jahns 1993]
- 9.5 (oxidative deamination); Mytilus edulis [Ruano 1985]
- 9.5 (reductive deamination); Pyrobaculum calidifontis [Wakamatsu 2013a]
- 9.5-10 (oxidative deamination); Synechocystis sp. [Chavez 1991]
- 9.7 (deamination); Pyrobaculum islandicum [Ohshima 2012]

pH range:
- 6-8; Peptoniphilus asaccharolyticus [Carrigan 2007]
- 6.3-9.5; Haloferax mediterranei [Diaz 2006]
- 6.5-10.5 (pH profile, overvew); Halobacterium salinarum [Munawar 2012]
- 6.9-8; Bacillus subtilis [Khan 2005b]
- 7-8.8 (about 50% of activity maximum at pH 7.0 and 8.8, reductive amination); Pisum sativum [Garland 1977]
- 7.5-10.5; Cucurbita pepo [El-Shora 2001]
- 7.5-9 (about 65% of activity maximum at pH 7.5 and 9.0, reductive amination); Agave americana [Ramirez 1977]
- 7.9-8.5 (about 90% of activity maximum at pH 7.9 and 8.5, reductive amination); Lupinus luteus [Stone 1979]
- 8.4-10.1 (50% of activity maximum at pH 8.4 and 10.1, oxidative deamination); Pisum sativum [Garland 1977]
- 8.4-9.2 (about 90% of activity maximum at pH 8.4 and 9.2, oxidative deamination); Lupinus luteus [Stone 1979]

Temperature optimum:
- 100 °C (Pcal_1031 activity appreciably increases by incubating at temperatures up to 100°C); Pyrobaculum calidifontis [Wakamatsu 2013a]
- 20 °C; Psychrobacter sp. [Camardella 2002b]
- 20 °C (NAD+-dependent enzyme); Psychrobacter sp. [Camardella 2002a]
- 22 °C (assay at room temperature); Benjaminiella poitrasii [Pathan 2019]
- 25 reductive amination assay at; Janthinobacterium lividum [Kawakami 2010]
- 25 °C (assay at); [Clostridium] symbiosum, Bos taurus [Hamza 2008, Zhang 2009, Sharkey 2009, Griffin 2010, Sharkey 2012]
- 25 °C (lowly activated anionic exchangers-epoxy-GDH is stable at pH 4 and 25°C); Thermus thermophilus [Bolivar 2009]
- 25 °C (oxidative deamination); Benjaminiella poitrasii [Joshi 2013]
- 28 °C (assay at); Aspergillus niger [Choudhury 2008]
- 30 °C; Streptomyces clavuligerus [Minambres 2000]
- 30 °C (reductive amination of 2-oxoglutarate); Benjaminiella poitrasii [Joshi 2013]
- 30 °C (reductive amination reaction, assay at); Myriophyllum spicatum, Potamogeton lucens [Xian 2020]
- 30-35 °C; Streptomyces fradiae [Nguyen 1997]
- 38 °C; Bacteroides fragilis [Abrahams 2001]
- 40 °C (assay at); Halobacterium salinarum [Munawar 2012, Bonete 1996]
- 40 °C (in glycine-NaOH buffer at pH 9.0); Janthinobacterium lividum [Kawakami 2007]
- 40-45 °C; Bacillus cereus [Verma 1976]
- 50-55 °C; Peptoniphilus asaccharolyticus, Alicyclobacillus acidocaldarius [Johnson 1972, Consalvi 1994]
- 60 °C; Peptoniphilus asaccharolyticus, Haloferax mediterranei [Carrigan 2005, Diaz 2006]
- 60 °C (assay at); Saccharolobus solfataricus [Cho 2000]
- 66 °C (assay at); Thermus thermophilus [Bolivar 2009]
- 85-90 °C (deamination); Thermus thermophilus [Ruiz 1998]
- 90 °C; Pyrobaculum islandicum [Kujo 1998]
- 90 °C (at pH 9.7); Pyrobaculum islandicum [Ohshima 2012]

Temperature range:
- 10-43 °C (10°C: about 45% of maximal activity, 43°C: about 75% of maximal activity); Psychrobacter sp. [Camardella 2002b]
- 40-80 °C (40°C: about 50% of maximal activity, 80°C: about 40% of maximal activity); Peptoniphilus asaccharolyticus [Carrigan 2005]
- 40-90 °C (temperature profile, overview); Halobacterium salinarum [Munawar 2012]
- 8-37 °C (decreasing temperature results in much lower enzyme activity); [Clostridium] symbiosum [Paradisi 2005a]

Enzyme: EC 1.4.1.2: glutamate dehydrogenase.

References:
[Smith 1975] Smith, E.L.; Austen, B.M.; Blumenthal, K.M.; Nyc, J.F. Glutamate dehydrogenase (1975), The Enzymes, 3rd Ed. (Boyer, P. D. , ed. ), 11, 293-367.
[Chavez 1991] Chavez, S.; Candau, P. An NAD-specific glutamate dehydrogenase from cyanobacteria. Identification and properties (1991), FEBS Lett., 285, 35-38.
[Higa 1979] Higa, A.I.; de Cazzulo, B.M.F.; Cazzulo, J.J. Some properties of the NAD-specific glutamate dehydrogenase from Crithidia fasciculata (1979), J. Gen. Microbiol., 113, 429-432.
[Meredith 1978] Meredith, M.J.; Gronostajski, R.M.; Schmidt, R.R. Physical and kinetic properties of the nicotinamide adenine dinucleotide-specific glutamate dehydrogenase purified from Chlorella sorokiniana (1978), Plant Physiol., 61, 967-974.
[Garland 1977] Garland, W.J.; Dennis, D.T. Steady-state kinetics of glutamate dehydrogenase from Pisum sativum L. mitochondria (1977), Arch. Biochem. Biophys., 182, 614-625.
[Stone 1979] Stone, S.R.; Copeland, L.; Kennedy, I.R. Glutamate dehydroenase of lupin nodules: Purification and properties (1979), Phytochemistry, 18, 1273-1278.
[Pamula 1991] Pamula, F.; Wheldrake, J.F. The NAD-dependent glutamate dehydrogenase from Dictyostelium discoideum: purification and properties (1991), Arch. Biochem. Biophys., 291, 225-230.
[Strickland 1991] Strickland, W.N.; Jacobson, J.W.; Strickland, M. The amino acid composition and some properties of the NAD+-specific glutamate dehydrogenase from Neurospora crassa (1991), Biochim. Biophys. Acta, 251, 21-30.
[Johnson 1972] Johnson, W.M.; Westlake, D.W.S. Purification and characterization of glutamic acid dehydrogenase and alpha-ketoglutaric acid reductase from Peptococcus aerogenes (1972), Can. J. Microbiol., 18, 881-892.
[Veronese 1974] Veronese, F.M.; Nyc, J.F.; Degani, Y.; Brown, D.M.; Smith, E.L. Nicotinamide adenine dinucleotide-specific glutamate dehydrogenase of Neurospora. I. Purification and molecular properties (1974), J. Biol. Chem., 249, 7922-7928.
[Ruano 1985] Ruano, A.R.; Riano, J.L.A.; Amil, M.R.; Santos, M.J.H. Some enzymatic properties of NAD+-dependent glutamate dehydrogenase of mussel hepatopancreas (Mytilus edulis L.) requirement of ADP (1985), Comp. Biochem. Physiol. B, 82, 197-202.
[Verma 1976] Verma, N.S.; Sharma, D.; Gollakota, K.G. Purification & properties of isozymes of glutamate dehydrogenase form Bacillus cereus T (1976), Indian J. Biochem. Biophys., 13, 344-346.
[Grover 1973] Grover, A.K.; Kapoor, M. Studies on the regulation, subunit structure, and some properties of NAD-specific glutamate dehydrogenase of Neurospora (1973), J. Exp. Bot., 24, 847-861.
[Dudler 1988] Dudler, N.; Miller, D.J. Characterization of two glutamate dehydrogenases from the symbiotic microalga Symbiodinium microadriaticum isolated from the coral Acropora formosa (1988), Mar. Biol., 97, 427-430.
[Loulakakis 1990] Loulakakis, C.A.; Roubelakis-Angelakis, K.A. Intracellular localization and properties of NADH-glutamate dehydrogenase from Vitis vinifera L.: Purification and characterization of the major leaf isoenzyme (1990), J. Exp. Bot., 41, 1223-1230.
[Ramirez 1977] Ramirez, H.; Delgado, M.J.; Garcia-Peregrin, E. Some properties of glutamate dehydrogenase from Agave americana L. leaves (1977), Z. Pflanzenphysiol., 84, 109-119.
[Van Laere 1988] Van Laere, A.J. Purification and properties of NAD-dependent glutamate dehydrogenase from Phycomyces spores (1988), J. Gen. Microbiol., 134, 1597-1601.
[Hammer 1988] Hammer, B.A.; Johnson, E.A. Purification, properties, and metabolic roles of NAD+-glutamate dehydrogenase in Clostridium botulinum 113B (1988), Arch. Microbiol., 150, 460-464.
[Stevens 1989] Stevens, L.; Duncan, D.; Robertson, P. Purification and characterisation of NAD-glutamate dehydrogenase from Aspergillus nidulans (1989), FEMS Microbiol. Lett., 57, 173-178.
[Scheid 1980] Scheid, H.W.; Ehmke, A.; Hartmann, T. Plant NAD-dependent glutamate dehydrogenase. Purification, molecular properties and metal ion activation of the enzymes from Lemna minor and Pisum sativum (1980), Z. Naturforsch. C, 35, 213-221.
[Nagel 1980] Nagel, M.; Hartmann, T. Glutamate dehydrogenase from Medicago sativa L., purification and comparative kinetic studies of the organ-specific multiple forms (1980), Z. Naturforsch. C, 35, 406-415.
[Hemmings 1980] Hemmings, B.A. Purification and properties of the phospho and dephospho forms of yeast NAD-dependent glutamate dehydrogenase (1980), J. Biol. Chem., 255, 7925-7932.
[Hornby 1984] Hornby, D.P.; Engel, P.C. Characterization of Peptostreptococcus asaccharolyticus glutamate dehydrogenase purified by dye-ligand chromatography (1984), J. Gen. Microbiol., 130, 2385-2394.
[El-Shora 2001] El-Shora, H.M.; Abo-Kassem, E.M. Kinetic characterization of glutamate dehydrogenase of marrow cotyledons (2001), Plant Sci., 161, 1047-1053.
[Schlee 1994] Schlee, D.; Thoeringer, C.; Tintemann, H. Purification and properties of glutamate dehydrogenase in Scots pine (Pinus sylvestris) needles (1994), Physiol. Plant., 92, 467-472.
[Anderson 1993] Anderson, B.M.; Anderson, C.D.; Van Tassell, R.L.; Lyerly, D.M.; Wilkins, T.D. Purification and characterization of Clostridium difficile glutamate dehydrogenase (1993), Arch. Biochem. Biophys., 300, 483-488.
[Pasquo 1996] Pasquo, A.; Britton, K.L.; Stillman, T.J.; Rice, D.W.; Coelfen, H.; Harding, S.E.; Scandurra, R.; Engel, P.C. Construction of a dimeric form of glutamate dehydrogenase from Clostridium symbiosum by site-directed mutagenesis (1996), Biochim. Biophys. Acta, 1297, 149-158.
[Abrahams 2001] Abrahams, G.L.; Iles, K.D.; Abratt, V.R. The Bacteroides fragilis NAD-specific glutamate dehydrogenase enzyme is cell surface-associated and regulated by peptides at the protein level (2001), Anaerobe, 7, 135-142.
[Consalvi 1994] Consalvi, V.; Chiaraluce, R.; Millevoi, S.; Pasquo, A.; Politi, L.; De Rosa, M.; Scandurra, R. NAD-dependent glutamate dehydrogenase from the thermophilic eubacterium Bacillus acidocaldarius (1994), Comp. Biochem. Physiol. B, 109, 691-699.
[Camardella 2002a] Camardella, L.; Di Fraia, R.; Antignani, A.; Ciardiello, M.A.; di Prisco, G.; Coleman, J.K.; Buchon, L.; Guespin, J.; Russell, N.J. The Antarctic Psychrobacter sp. TAD1 has two cold-active glutamate dehydrogenases with different cofactor specificities. Characterisation of the NAD+-dependent enzyme (2002), Comp. Biochem. Physiol. A, 131, 559-567.
[Jahns 1994] Jahns, T.; Kaltwasser, H. Purification and properties of a heat-stable and cold-labile NAD-specific glutamate dehydrogenase from Sporosarcina ureae (1994), Arch. Microbiol., 161, 531-534.
[Kersten 1999] Kersten, M.A.S.H.; Muller, Y.; Baars, J.J.P.; Op den Camp, H.J.M.; Van der Drift, C.; Van Griensven, L.J.L.D.; Visser, J.; Schaap, P.J. NAD+-dependent glutamate dehydrogenase of the edible mushroom Agaricus bisporus: biochemical and molecular characterization (1999), Mol. Gen. Genet., 261, 452-462.
[Jongsareejit 1998] Jongsareejit, B.; Fujiwara, S.; Takagi, M.; Imanaka, T. Comparison of two glutamate producing enzymes from the hyperthermophilic archaeon Pyrococcus sp. KOD1 (1998), FEMS Microbiol. Lett., 158, 243-248.
[Garnier 1997] Garnier, A.; Berredjem, A.; Botton, B. Purification and characterization of the NAD-dependent glutamate dehydrogenase in the ectomycorrhizal fungus Laccaria bicolor (Maire) Orton (1997), Fungal Genet. Biol., 22, 168-176.
[Ruiz 1998] Ruiz, J.L.; Ferrer, J.; Camacho, M.; Bonete, M.J. NAD-specific glutamate dehydrogenase from Thermus thermophilus HB8: purification and enzymic properties (1998), FEMS Microbiol. Lett., 159, 15-20.
[Pamula 1996] Pamula, F.; Wheldrake, J.F. Kinetic properties and the mechanism of activation of NAD-dependent glutamate dehydrogenase from Dictyostelium discoideum (1996), Biochem. Mol. Biol. Int., 38, 729-738.
[Minambres 2000] Minambres, B.; Olivera, E.R.; Jensen, R.A.; Luengo, J.M. A new class of glutamate dehydrogenases (GDH) (2000), J. Biol. Chem., 275, 39529-39542.
[Nguyen 1997] Nguyen, K.T.; Nguyen, L.T.; Kopecky, J.; Behal, V. Properties of NAD-dependent glutamate dehydrogenase from the tylosin producer Streptomyces fradiae (1997), Can. J. Microbiol., 43, 1005-1010.
[Jahns 1996] Jahns, T. Unusually stable NAD-specific glutamate dehydrogenase from the alkaliphile Amphibacillus xylanus (1996), Antonie van Leeuwenhoek, 70, 89-95.
[Kujo 1998] Kujo, C.; Ohshima, T. Enzymological characteristics of the hyperthermostable NAD-dependent glutamate dehydrogenase from the archaeon Pyrobaculum islandicum and effects of denaturants and organic solvents (1998), Appl. Environ. Microbiol., 64, 2152-2157.
[Cho 1995] Cho, S.W.; Lee, J.; Choi, S.Y. Two soluble forms of glutamate dehydrogenase isoproteins from bovine brain (1995), Eur. J. Biochem., 233, 340-346.
[Jahns 1993] Jahns, T.; Kaltwasser, H. Properties of the cold-labile NAD+-specific glutamate dehydrogenase from Bacillus cereus DSM 31 (1993), J. Gen. Microbiol., 139, 775-780.
[Camardella 2002b] Camardella, L.; di Fraia, R.; Antignani, A.; Ciardiello, M.A.; di Prisco, G.; Coleman, J.K.; Buchon, L.; Guespin, J.; Russell, N.J. The antarctic Psychrobacter sp. TAD1 has two cold-active glutamate dehydrogenases with different cofactor specificities. Characterisation of the NAD+-dependent enzyme (2002), Comp. Biochem. Physiol. A, 131A, 559-567.
[Bonete 2003] Bonete, M.J.; Perez-Pomares, F.; Diaz, S.; Ferrer, J.; Oren, A. Occurrence of two different glutamate dehydrogenase activities in the halophilic bacterium Salinibacter ruber (2003), FEMS Microbiol. Lett., 226, 181-186.
[Carrigan 2005] Carrigan, J.B.; Coughlan, S.; Engel, P.C. Properties of the thermostable glutamate dehydrogenase of the mesophilic anaerobe Peptostreptoccus asaccharolyticus purified by a novel method after over-expression in an Escherichia coli host (2005), FEMS Microbiol. Lett., 244, 53-59.
[Goda 2005] Goda, S.; Kojima, M.; Nishikawa, Y.; Kujo, C.; Kawakami, R.; Kuramitsu, S.; Sakuraba, H.; Hiragi, Y.; Ohshima, T. Intersubunit interaction induced by subunit rearrangement is essential for the catalytic activity of the hyperthermophilic glutamate dehydrogenase from Pyrobaculum islandicum (2005), Biochemistry, 44, 15304-15313.
[Paradisi 2005a] Paradisi, F.; Dean, J.L.; Geoghegan, K.F.; Engel, P.C. Spontaneous chemical reversion of an active site mutation: deamidation of an asparagine residue replacing the catalytic aspartic acid of glutamate dehydrogenase (2005), Biochemistry, 44, 3636-3643.
[Khan 2005a] Khan, I.H.; Kim, H.; Ashida, H.; Ishikawa, T.; Shibata, H.; Sawa, Y. Altering the substrate specificity of glutamate dehydrogenase from Bacillus subtilis by site-directed mutagenesis (2005), Biosci. Biotechnol. Biochem., 69, 1802-1805.
[Khan 2005b] Khan, M.I.; Ito, K.; Kim, H.; Ashida, H.; Ishikawa, T.; Shibata, H.; Sawa, Y. Molecular properties and enhancement of thermostability by random mutagenesis of glutamate dehydrogenase from Bacillus subtilis (2005), Biosci. Biotechnol. Biochem., 69, 1861-1870.
[Diaz 2006] Diaz, S.; Perez-Pomares, F.; Pire, C.; Ferrer, J.; Bonete, M.J. Gene cloning, heterologous overexpression and optimized refolding of the NAD-glutamate dehydrogenase from Haloferax mediterranei (2006), Extremophiles, 10, 105-115.
[Newbold 2005] Newbold, C.J.; McEwan, N.R.; Calza, R.E.; Chareyron, E.N.; Duval, S.M.; Eschenlauer, S.C.; McIntosh, F.M.; Nelson, N.; Travis, A.J.; Wallace, R.J. An NAD(+)-dependent glutamate dehydrogenase cloned from the ruminal ciliate protozoan, Entodinium caudatum (2005), FEMS Microbiol. Lett., 247, 113-121.
[Carrigan 2007] Carrigan, J.B.; Engel, P.C. Probing the determinants of coenzyme specificity in Peptostreptococcus asaccharolyticus glutamate dehydrogenase by site-directed mutagenesis (2007), FEBS J., 274, 5167-5174.
[Commichau 2007] Commichau, F.M.; Herzberg, C.; Tripal, P.; Valerius, O.; Stuelke, J. A regulatory protein-protein interaction governs glutamate biosynthesis in Bacillus subtilis: the glutamate dehydrogenase RocG moonlights in controlling the transcription factor GltC (2007), Mol. Microbiol., 65, 642-654.
[Kawakami 2007] Kawakami, R.; Sakuraba, H.; Ohshima, T. Gene cloning and characterization of the very large NAD-dependent L-glutamate dehydrogenase from the psychrophile Janthinobacterium lividum, isolated from cold soil (2007), J. Bacteriol., 189, 5626-5633.
[Joshi 2009] Joshi, C.V.; Ghormade, V.; Kunde, P.; Kulkarni, P.; Mamgain, H.; Bhat, S.; Paknikar, K.M.; Deshpande, M.V. Flocculation of dimorphic yeast Benjaminiella poitrasii is altered by modulation of NAD-glutamate dehydrogenase (2009), Biores. Technol., 101, 1393-1395.
[Choudhury 2008] Choudhury, R.; Noor, S.; Varadarajalu, L.; Punekar, N. Delineation of an in vivo inhibitor for Aspergillus glutamate dehydrogenase (2008), Enzyme Microb. Technol., 42, 151-159.
[Bolivar 2009] Bolivar, J.; Mateo, C.; Rocha-Martin, J.; Cava, F.; Berenguer, J.; Fernandez-Lafuente, R.; Guisan, J. The adsorption of multimeric enzymes on very lowly activated supports involves more enzyme subunits: Stabilization of a glutamate dehydrogenase from Thermus thermophilus by immobilization on heterofunctional supports (2009), Enzyme Microb. Technol., 44, 139-144.
[Hamza 2008] Hamza, M.A.; Engel, P.C. Homotropic allosteric control in clostridial glutamate dehydrogenase: different mechanisms for glutamate and NAD+? (2008), FEBS Lett., 582, 1816-1820.
[Zhang 2009] Zhang, Y.; Lu, N.; Gao, Z. Hemin-H2O2-NO2(-) induced protein oxidation and tyrosine nitration are different from those of SIN-1: a study on glutamate dehydrogenase nitrative/oxidative modification (2009), Int. J. Biochem. Cell Biol., 41, 907-915.
[Li 2009] Li, M.; Smith, C.J.; Walker, M.T.; Smith, T.J. Novel inhibitors complexed with glutamate dehydrogenase: allosteric regulation by control of protein dynamics (2009), J. Biol. Chem., 284, 22988-23000.
[Sharkey 2009] Sharkey, M.A.; Engel, P.C. Modular coenzyme specificity: a domain-swopped chimera of glutamate dehydrogenase (2009), Proteins, 77, 268-278.
[Kawakami 2010] Kawakami, R.; Oyama, M.; Sakuraba, H.; Ohshima, T. The unique kinetic behavior of the very large NAD-dependent glutamate dehydrogenase from Janthinobacterium lividum (2010), Biosci. Biotechnol. Biochem., 74, 884-887.
[Griffin 2010] Griffin, J.; Engel, P.C. The -SH protection method for determining accurate K(d) values for enzyme-coenzyme complexes of NAD-dependent glutamate dehydrogenase and engineered mutants: evidence for nonproductive NADPH complexes (2010), Enzyme Res., 2010, 951472.
[Ohshima 2012] Ohshima, T. Structural characteristics of active and inactive glutamate dehydrogenases from the hyperthermophile Pyrobaculum islandicum (2012), Biosci. Biotechnol. Biochem., 76, 1601-1610.
[Munawar 2012] Munawar, N.; Engel, P.C. Overexpression in a non-native halophilic host and biotechnological potential of NAD+-dependent glutamate dehydrogenase from Halobacterium salinarum strain NRC-36014 (2012), Extremophiles, 16, 463-476.
[Wakamatsu 2013a] Wakamatsu, T.; Higashi, C.; Ohmori, T.; Doi, K.; Ohshima, T. Biochemical characterization of two glutamate dehydrogenases with different cofactor specificities from a hyperthermophilic archaeon Pyrobaculum calidifontis (2013), Extremophiles, 17, 379-389.
[Sharkey 2012] Sharkey, M.A.; Gori, A.; Capone, M.; Engel, P.C. Reversal of the extreme coenzyme selectivity of Clostridium symbiosum glutamate dehydrogenase (2012), FEBS J., 279, 3003-3009.
[Cho 2000] Cho, S.-W.; Ahn, J.-Y.; Jae Hoon Bahn; Seong Gyu Jeon; Park, J.; Kil Soo Lee; Soo Young Choi Production and characterization of monoclonal antibodies to dehydrogenase from thermophile Sulfolobus solfataricus (2000), J. Microbiol. Biotechnol., 10, 587-594.
[Tang 2011] Tang, Y.; Sieg, A.; Trotter, P.J. 13C-metabolic enrichment of glutamate in glutamate dehydrogenase mutants of Saccharomyces cerevisiae (2011), Microbiol. Res., 166, 521-530.
[BRENDA reference 726044] BRENDA reference 726044 
[Bonete 1996] Bonete, M.J.; Perez-Pomares, F.; Ferrer, J.; Camacho, M.L. NAD-glutamate dehydrogenase from Halobacterium halobium: inhibition and activation by TCA intermediates and amino acids (1996), Biochim. Biophys. Acta, 1289, 14-24.
[Kujo 1999] Kujo, C.; Sakuraba, H.; Nunoura, N.; Ohshima, T. The NAD-dependent glutamate dehydrogenase from the hyperthermophilic archaeon Pyrobaculum islandicum: cloning, sequencing, and expression of the enzyme gene(1) (1999), Biochim. Biophys. Acta, 1434, 365-371.
[Lyerly 1991] Lyerly, D.M.; Barroso, L.A.; Wilkins, T.D. Identification of the latex test-reactive protein of Clostridium difficile as glutamate dehydrogenase (1991), J. Clin. Microbiol., 29, 2639-2642.
[Girinathan 2014] Girinathan, B.P.; Braun, S.E.; Govind, R. Clostridium difficile glutamate dehydrogenase is a secreted enzyme that confers resistance to H2O2 (2014), Microbiology, 160, 47-55.
[Joshi 2013] Joshi, C.; Pathan, E.; Punekar, N.; Tupe, S.; Kapadnis, B.; Deshpande, M. A biochemical correlate of dimorphism in a zygomycete Benjaminiella poitrasii Characterization of purified NAD-dependent glutamate dehydrogenase, a target for antifungal agents (2013), Antonie van Leeuwenhoek, 104, 25-36 .
[Wakamatsu 2013b] Wakamatsu, T.; Higashi, C.; Ohmori, T.; Doi, K.; Ohshima, T. Biochemical characterization of two glutamate dehydrogenases with different cofactor specificities from a hyperthermophilic archaeon Pyrobaculum calidifontis (2013), Extremophiles, 17, 379-389 .
[Pathan 2019] Pathan, E.K.; Ghormade, V.; Panwar, S.L.; Prasad, R.; Deshpande, M.V. Molecular studies of NAD- and NADP-glutamate dehydrogenases decipher the conundrum of yeast-hypha dimorphism in zygomycete Benjaminiella poitrasii (2019), FEMS Yeast Res., 19, foz074 .
[Xian 2020] Xian, L.; Zhang, Y.; Cao, Y.; Wan, T.; Gong, Y.; Dai, C.; Ochieng, W.A.; Nasimiyu, A.T.; Li, W.; Liu, F. Glutamate dehydrogenase plays an important role in ammonium detoxification by submerged macrophytes (2020), Sci. Total Environ., 722, 137859 .